SynGO synapse annotation of Vhl
Organism: Mus musculus
Type: Gene Ontology causal activity model
Rationale: Complicated story: Egl nine homolog 1; PHD2 is a oxygen sensor that is known to hydroxylate proline residues in target proteins. The E3 ubiquitin ligase von Hippel-Lindau (VHL) is known to ubiquitinate these hydroxylated proteins triggering proteasomal degradation. This paper shows that Egl nine homolog 1; PHD2 is involved in the remodelling of dendritic spines. This remodeling involves proline-hydroxylation of Filamin and its degradation via VHL. Fig.4: - "FLNA Is Expressed in Dendritic Filopodia and Spines" - "FLNA Is Stabilized by Hypoxia, DMOG, or PHD2 Knockdown" - Note: VHL is present in PSD (Fig.4C) Fig.5: - "PHD2 Interacts with Domains D21-D23 of FLNA" - "PHD2 Hydroxylates Proline Residues P2309 and P2316 in FLNA" Fig.6: - "VHL Regulates FLNA Protein Levels" - "VHL Ubiquitinates FLNA" Fig.7: - "FLNA Levels Determine Dendritic Spine Morphology" - "We explored whether Flna silencing reverted the phenotype induced by silencing Phd2. We co-transfected MHNs with tdT together with scr or Flna-specific shRNA (shFlna) alone or together with shPhd2. shFlna reduced FLNA protein levels by 59% ± 8% (n = 3, p < 0.05). Silencing of Flna in MHNs alone increased protrusion length without affecting the protrusion density or the number of spines with a head (Figures 7M-7S). However, in Phd2-silenced MHNs, Flna silencing largely prevented the switch to a more immature spine phenotype (Figures 7M-7S). Thus, FLNA is required for the spine morphology changes induced by PHD2 knockdown." Suppl.Fig.9: "Notably, 14-DIV MHNs of E15.5 VHLNKO mice (containing higher levels of endogenous FLNA) also showed more immature dendritic spines (Figures S9G and S9H).. Experimental description: - "We prepared postsynaptic density (PSD) fractions from 2-week-old wild-type (WT) mice" - Dissociated cultures are of rat and mouse species (both were tested and reported to give comparable results)

Annotated activities:
1. activity of Vhl [RNAi, cell fractionation, cell-based assay, confocal microscopy, direct assay, immunodetection assay, knockout, over expression analysis, qualitative western immunoblotting: PMID 26972007]
   part of: regulation of postsynapse organization (occurs in glutamatergic synapse (part of hippocampal formation)) [PMID 26972007]

Gene products: Vhl